Pathway figure: Illustration represents the polyphenols targeting the NFKB pathway associated with SCI
Paper: Polyphenols Targeting NF-κB Pathway in Neurological Disorders: What We Know So Far?. Abdullah Al Mamun, et al. Int J Biol Sci. 2024;20(4). PMC10878147, F3
Text mining of the figure suggests these Homo sapiens genes: CORD1, IMPACT, NFKB1, MAPK1, MAPK3, MAPK11, MAPK12, MAPK13, MAPK14, MAPK8, MAPK9, MAPK10, JAK1, JAK2, JAK3, TYK2, TNF, CCL2, CCL3, IL1A, IL1B, VEGFA, VEGFB, VEGFC, VEGFD, PGF, FAM20C, RPS4X, AGER, CD14, CD163, CD163L1, CD207, CD209, CD36, CD68, CLEC7A, COLEC12, CXCL16, LY75, MARCO, MEGF10, MRC1, MSR1, OLR1, SCARA3, SCARA5, SCARB1, SCARB2, SCARF1, SCARF2, SSC4D, SSC5D, STAB1, STAB2

Caption: Illustration represents the polyphenols targeting the NF-κB pathway associated with SCI. SCI is characterized by primary injury followed by secondary injury. Increased intracellular calcium ion concentration, free radical production, blood-spinal cord barrier disruption, and mass ion reflux result from primary injuries, leading to the progression of secondary injuries. In addition, spinal ischemia, oxidative stress, and neuroinflammation lead to the progression of secondary SCI
